Glycine regulon
Clostridium leptum DSM 753, RegPrecise 3

Biological process: Glycine metabolism
Effector: Glycine
Regulator family: RF00504
Regulog: Glycine - Clostridiaceae
Regulator type: RNA regulatory element
Size: 1 genes in 1 operons
Method: comparative genomics reconstruction; positions are relative to the first gene's start codon

Regulated operons:
- glyP. Element: GGCGACTCTCTGGAG... at -122 (score 58.7). Genes: glyP (CLOLEP_01924): Sodium/glycine symporter GlyP.
